# Oleanolic acid
Organism: Homo sapiens

Receptors in cell-cell communication lists:
1. GPBAR1 (G protein-coupled bile acid receptor 1): listed by MetaLinksDB; metabolite binding; score 333